A human disease entry

## Genes
(EPEO1) PLPBP (pyridoxal phosphate binding protein)
(EPEO2) SETD1A (SET domain containing 1A, histone lysine methyltransferase)
(EPEO3) ATP6V0C (ATPase H+ transporting V0 subunit c)
(EPEO4) ALDH7A1 (aldehyde dehydrogenase 7 family member A1)
(EPEO5) CNTN2 (contactin 2)

## Pathways
IGSF CAM signaling (hsa04517)

## Networks
IgSF CAM signaling (nt06546)
Lysosome (nt06551)

The disease described above: Early-onset epilepsy
KEGG disease H02696
Category: Nervous system disease

Early-onset epilepsy (EPEO) is a neurological abnormality in childhood, and it is especially common in the first 2 years after birth. Seizures in early life mostly result from structural or metabolic disorders in the brain. Several genetic causes have been reported.

## Subgroups
Early-onset vitamin B6-dependent epilepsy
Pyridoxine-dependent epilepsy

## Classification
Human diseases in ICD-11 classification > 08 Diseases of the nervous system > Epilepsy or seizures > 8A61  Genetic or presumed genetic syndromes primarily expressed as epilepsy
Pathway-based classification of diseases > Cellular processes > nt06546  IgSF CAM signaling
Pathway-based classification of diseases > Cellular processes > nt06551  Lysosome

## Cross-references
ICD-11: 8A61.0Y
MeSH: C536254
OMIM: 617290 618832 620465 266100 615400

## References
Darin N et al. Mutations in PROSC Disrupt Cellular Pyridoxal Phosphate Homeostasis and Cause Vitamin-B6-Dependent Epilepsy. Am J Hum Genet 99:1325-1337 (2016) PMID:27912044 [EPEO1]
Yu X et al. De Novo and Inherited SETD1A Variants in Early-onset Epilepsy. Neurosci Bull 35:1045-1057 (2019) PMID:31197650 [EPEO2]
Zhao S et al. ATP6V0C gene variants were identified in individuals with epilepsy, with or without developmental delay. J Hum Genet 68:589-597 (2023) PMID:37161035 [EPEO3]
Plecko B et al. Biochemical and molecular characterization of 18 patients with pyridoxine-dependent epilepsy and mutations of the antiquitin (ALDH7A1) gene. Hum Mutat 28:19-26 (2007) PMID:17068770 [EPEO4]
Stogmann E et al. Autosomal recessive cortical myoclonic tremor and epilepsy: association with a mutation in the potassium channel associated gene CNTN2. Brain 136:1155-60 (2013) PMID:23518707 [EPEO5]
